Pathway: phylloquinone biosynthesis
Organism: Gloeothece citriformis (strain PCC 7424) (Cyanothece sp. (strain PCC 7424))

Class: Cofactor biosynthesis

Member: 1,4-dihydroxy-2-naphthoyl-CoA hydrolase, gene PCC7424_0457, UniProt B7KDA3, EC 3.1.2.28
  1,4-dihydroxy-2-naphthoyl-CoA + H2O = 1,4-dihydroxy-2-naphthoate + CoA + H(+) [RHEA:26309]
  Evidence for the pathway: by sequence model
Member: 2-succinyl-5-enolpyruvyl-6-hydroxy-3-cyclohexene-1-carboxylate synthase, gene menD (PCC7424_2817), UniProt B7K8M6, EC 2.2.1.9
  isochorismate + 2-oxoglutarate + H(+) = 5-enolpyruvoyl-6-hydroxy-2-succinyl-cyclohex-3-ene-1-carboxylate + CO2 [RHEA:25593]
  Cofactors: Mg(2+), Mn(2+), thiamine diphosphate
  Function: Catalyzes the thiamine diphosphate-dependent decarboxylation of 2-oxoglutarate and the subsequent addition of the resulting succinic semialdehyde-thiamine pyrophosphate anion to isochorismate to yield 2-succinyl-5-enolpyruvyl-6-hydroxy-3-cyclohexene-1-carboxylate (SEPHCHC).
  Evidence for the pathway: by sequence model
